ZNF224 (zinc finger protein 224)
Homo sapiens, CollecTRI

Content: signed transcription factor to target gene interactions collected from curated and text-mined resources

Activated targets (1):
- VDR (vitamin D receptor): ExTRI, TRRUST; PMID 23362234

Repressed targets (1):
- ALDOA (aldolase, fructose-bisphosphate A): DoRothEA-A, ExTRI, GOA, HTRI, SIGNOR, TRRUST; PMID 12527367, 16150558, 17900823, 19741270

Targets with no sign in the literature, counted as activated by default (1):
- SLC25A1 (solute carrier family 25 member 1): GEREDB; PMID 19505435
